# Phenolphthalin
KEGG compound C14223

Properties
- Formula: C20H16O4
- Exact mass: 320.1049
- Mol weight: 320.34

Cross-references
- CAS: 81-90-3
- PubChem: 7847033
- ChEBI: 34915
- NIKKAJI: J8.609F
